Glis1 (MGI:MGI:2386723)
Organism: Mus musculus
Type: Gene Ontology causal activity model

Annotated activities:
- Glis1 has DNA binding [PMID 12042312]
- Glis1 acts causally upstream of or within regulation of transcription by RNA polymerase II [PMID 12385751]
- Glis1 acts causally upstream of or within positive regulation of DNA-templated transcription [PMID 12042312]
- Glis1 acts causally upstream of or within negative regulation of transcription by RNA polymerase II [PMID 12042312]
Other statements:
- Glis1 (located in nucleus) [PMID 12042312]